Reaction: (24E)-3alpha,7alpha-dihydroxy-5beta-cholest-24-en-26-oyl-CoA + a reduced two electron carrier = (25S)-3alpha,7alpha-Dihydroxy-5beta-cholestanoyl-CoA + Acceptor
Not balanced or not checked.
Compounds:
- (24E)-3alpha,7alpha-dihydroxy-5beta-cholest-24-en-26-oyl-CoA (MNXM1104117; chebi:87700), C48H74N7O19P3S, charge -4, SMILES C/C(=C\CC[C@@H](C)[C@H]1CC[C@H]2[C@@H]3[C@H](O)C[C@@H]4C[C@H](O)CC[C@]4(C)[C@H]3CC[C@]12C)C(=O)SCCNC(=O)CCNC(=O)[C@H](O)C(C)(C)COP(=O)([O-])OP(=O)([O-])OC[C@H]1O[C@@H](N2C=NC3=C2N=CN=C3N)[C@H](O)[C@@H]1OP(=O)([O-])[O-]
- a reduced two electron carrier (MNXM36; metacycM:Donor-H2), H4*, charge 0, SMILES [H][*]([H])([H])[H]
- (25S)-3alpha,7alpha-Dihydroxy-5beta-cholestanoyl-CoA (MNXM737886; keggC:C17346), C48H80N7O19P3S, charge 0, SMILES C[C@H](CCC[C@H](C)C(=O)SCCNC(=O)CCNC(=O)[C@H](O)C(C)(C)COP(=O)(O)OP(=O)(O)OC[C@H]1O[C@@H](N2C=NC3=C2N=CN=C3N)[C@H](O)[C@@H]1OP(=O)(O)O)[C@H]1CC[C@H]2[C@@H]3[C@H](O)C[C@@H]4C[C@H](O)CC[C@]4(C)[C@H]3CC[C@]12C
- Acceptor (MNXM8975; keggC:C00028)

The same reaction in each source database:
- MetaCyc: (25S)-3alpha,7alpha-dihydroxy-5beta-cholestanoyl-CoA + an oxidized electron carrier => (24E)-3alpha,7alpha-dihydroxy-5beta-cholest-24-enoyl-CoA + a reduced two electron carrier
- ModelSEED: (25S)-3alpha,7alpha-Dihydroxy-5beta-cholestanoyl-CoA + Acceptor = (24E)-3alpha,7alpha-dihydroxy-5beta-cholest-24-enoyl-CoA + Donor-H2

Names: RXN-9846.c; RXN-9846.x

Source identifiers: MetaCyc RXN-9846, ModelSEED rxn25883, ModelSEED rxn25884
MetaNetX MNXR123028
